Hymenocardine
KEGG compound C10004

Properties:
- Formula: C37H50N6O6
- Exact mass: 674.3792
- Mol weight: 674.83

Cross-references:
- CAS: 19771-56-3
- PubChem: 12190
- ChEBI: 5823
- KNApSAcK: C00001999
- J-GLOBAL: J2.449.263J
